BioModels BIOMD0000000859: Larbat2016.3 - Modeling the diversion of primary carbon flux into secondary metabolism under variable nitrate and light or dark conditions (Light Dark Cycles with Minimum Starch Adaption)

Publication: PMID 27164436
Annotated as: GO:0005982, GO:0018958, GO:0005985

This is a global mathematical model describing metabolic partitioning of carbon resources in plants between growth and defense, as a function of nitrate fertilization. The model hinges on the dynamics of sucrose inflow/outflow properties. The model also accounts for variations in photosynthetic activity as dictated by a daily light/dark cycle. Furthermore, the adaptive changes in starch metabolism that occur with changing light durations (short days vs long days) are also investigated.

Compartments: compartment (size 1) 

Species
- sucr: initial 5.14e-05; CHEBI:17992
- EtrioseP: initial 6.012; NCIT:C49887; CHEBI:27137
- Ephe: initial 38.677; NCIT:C49887; CHEBI:15882
- N: initial 5; CHEBI:17632
- starch: initial 1.046e-07; CHEBI:28017
- Next: initial 20; fixed; CHEBI:17632; GO:0005576
- Enitrate: initial 18.75; CHEBI:17632; NCIT:C49887
- trioseP: initial 0; CHEBI:27137
- ECO2: initial 2.773; CHEBI:16526; NCIT:C49887
- Estarch: initial 55.574; NCIT:C49887; CHEBI:28017
- ETP: initial 0; NCIT:C49887
- M1: initial 0; EFO:0000568; NCIT:C63905
- M2: initial 3.342; EFO:0000568; NCIT:C61366

Reactions
1. Sucrose_Formation_TrioseP: trioseP => sucr
   modifier: EtrioseP (raises the rate)
   rate = compartment * Function_for_Sucrose_Formation_TrioseP(k4, EtrioseP, trioseP)
2. Sucrose_Consumption_Ephe: sucr => (nothing)
   modifier: Ephe (raises the rate)
   rate = compartment * Function_for_Sucrose_Consumption_Ephe(k9, sucr, Ephe, f_I_phe)
3. Sucrose_Consumption_PCF: sucr => (nothing)
   rate = compartment * Function_for_Sucrose_Consumption_PCF(k5, sucr, f_act_pcf)
4. Sucrose_Consumption_PCF_Lignin: sucr => (nothing)
   rate = compartment * Function_for_Sucrose_Consumption_PCF_Lignin(k14, k15, sucr)
5. Sucrose_Formation_Starch: starch => sucr
   modifier: Estarch (raises the rate)
   rate = compartment * Function_for_Sucrose_Formation_Starch(k37, starch, Estarch)
6. EtrioseP_Formation_Constant: (nothing) => EtrioseP
   rate = compartment * Constant_flux__irreversible(k1)
7. EtrioseP_Consumption_Sucrose: EtrioseP => (nothing)
   modifier: sucr (raises the rate)
   rate = compartment * Function_for_EtrioseP_Consumption_Sucrose(k2, sucr, EtrioseP, k3)
8. Ephe_Formation_Sucrose: (nothing) => Ephe
   modifier: sucr (raises the rate)
   rate = compartment * Function_for_Ephe_Formation_Sucrose(k6, sucr, f_I_E_phe_outfl)
9. Ephe_Consumption: Ephe => (nothing)
   rate = compartment * Henri_Michaelis_Menten__irreversible(Ephe, k8, k7)
10. N_Formation: (nothing) => N
   modifiers: Next (raises the rate), Enitrate (raises the rate)
   rate = compartment * Function_for_N_Formation(k11, Next, Enitrate)
11. N_Consumption: N => (nothing)
   rate = compartment * k12 * N
12. Next_Consumption: Next => (nothing)
   modifier: Enitrate (raises the rate)
   rate = compartment * Function_for_Next_Consumption(g, k11, Next, Enitrate)
13. Starch_Formation: trioseP => starch
   rate = compartment * Function_for_Starch_Formation(k10, trioseP, f_I, k49)
14. Enitrate_Formation: (nothing) => Enitrate
   rate = compartment * Constant_flux__irreversible(k26)
15. Enitrate_Consumption: Enitrate => (nothing)
   modifier: N (raises the rate)
   rate = compartment * Function_for_Enitrate_Consumption(k27, N, Enitrate, k28)
16. TrioseP_Formation: (nothing) => trioseP
   modifier: ECO2
   rate = compartment * Function_for_TrioseP_Formation(k29, f_act_trioseP, ECO2)
   PMID 27164436
17. ECO2_Formation: (nothing) => ECO2
   rate = compartment * Constant_flux__irreversible(k30)
18. ECO2_Consumption: ECO2 => (nothing)
   modifier: trioseP (raises the rate)
   rate = compartment * Function_for_ECO2_Consumption(k31, trioseP, ECO2, k32)
19. Estarch_Formation: (nothing) => Estarch
   rate = compartment * Constant_flux__irreversible(k34)
20. Estarch_Consumption: Estarch => (nothing)
   modifier: sucr (raises the rate)
   rate = compartment * Function_for_Estarch_Consumption(k35, sucr, Estarch, k36)
21. ETP_Formation: (nothing) => ETP
   modifier: starch (raises the rate)
   rate = compartment * Function_for_ETP_Formation(k53, starch)
22. ETP_Consumption: ETP => (nothing)
   rate = compartment * Henri_Michaelis_Menten__irreversible(ETP, k55, k54)
23. M1_Formation: (nothing) => M1
   rate = compartment * Function_for_M1_Formation(k29, k40)
24. M1_Consumption: M1 => M2
   rate = compartment * Function_for_M1_Consumption(k44, K_I_L, M1, k29)
25. M2_Consumption: M2 => (nothing)
   rate = compartment * Function_for_M2_Consumption(k29, k40, M2, K_M_M2)

Rules and equations
- k5 = M1 + M2 - 0.85
- f_act_trioseP = N / (k33 + N)
- Light_Dark_Tracker = {time - 24 * ceiling(time / 24) if time < 0 xor 24 < 0; otherwise time - 24 * floor(time / 24)} - 8
- k29 = {10.1 if Light_Dark_Tracker < 0; otherwise 0}
- f_act_pcf = N / (k13 + N)
- f_I_phe = k38 / (k38 + N)
- f_I_E_phe_outfl = k39 / (k39 + N)
- f_I = k56 / (k56 + ETP)

Functions
- Constant_flux__irreversible(v) = v
- Henri_Michaelis_Menten__irreversible(substrate, Km, V) = V * substrate / (Km + substrate)
- Function_for_Sucrose_Consumption_Ephe(k9, sucr, Ephe, f_I_phe) = k9 * sucr * Ephe * f_I_phe
- Function_for_Sucrose_Consumption_PCF_Lignin(k14, k15, sucr) = (k14 + k15) * sucr
- Function_for_Enitrate_Consumption(k27, N, Enitrate, k28) = k27 * N * Enitrate / (k28 + Enitrate)
- Function_for_TrioseP_Formation(k29, f_act_trioseP, ECO2) = k29 * f_act_trioseP * ECO2
- Function_for_Sucrose_Formation_Starch(k37, starch, Estarch) = k37 * starch * Estarch
- Function_for_Starch_Formation(k10, trioseP, f_I, k49) = k10 * trioseP * f_I / (k49 + trioseP)
- Function_for_ETP_Formation(k53, starch) = k53 * starch
- Function_for_Sucrose_Formation_TrioseP(k4, EtrioseP, trioseP) = k4 * EtrioseP * trioseP
- Function_for_Sucrose_Consumption_PCF(k5, sucr, f_act_pcf) = k5 * sucr * f_act_pcf
- Function_for_Next_Consumption(g, k11, Next, Enitrate) = g * k11 * Next * Enitrate
- Function_for_ECO2_Consumption(k31, trioseP, ECO2, k32) = k31 * trioseP * ECO2 / (k32 + ECO2)
- Function_for_M1_Formation(k29, k40) = k29 * k40
- Function_for_M1_Consumption(k44, K_I_L, M1, k29) = k44 * K_I_L * M1 / (K_I_L + k29)
- Function_for_Ephe_Formation_Sucrose(k6, sucr, f_I_E_phe_outfl) = k6 * sucr * f_I_E_phe_outfl
- Function_for_N_Formation(k11, Next, Enitrate) = k11 * Next * Enitrate
- Function_for_M2_Consumption(k29, k40, M2, K_M_M2) = k29 * k40 * M2 / (K_M_M2 + M2)
- Function_for_EtrioseP_Consumption_Sucrose(k2, sucr, EtrioseP, k3) = k2 * sucr * EtrioseP / (k3 + EtrioseP)
- Function_for_Estarch_Consumption(k35, sucr, Estarch, k36) = k35 * sucr * Estarch / (k36 + Estarch)

Parameters
k1 = 1; k2 = 1; k3 = 1e-05; k4 = 5; k6 = 10; k7 = 9.8; k8 = 1e-06; k9 = 1; k10 = 10; k11 = 0.2; k12 = 15; k13 = 1
k14 = 0.2; k15 = 0.2; k26 = 0.5; k27 = 0.1; k28 = 1e-06; k30 = 0.1; k31 = 2; k32 = 1e-06; k33 = 1e-11; k34 = 9.8; k35 = 10; k36 = 0.0001
k37 = 0.1; k38 = 0.02; k39 = 1000; g = 1; k40 = 0.0568; k44 = 1000; K_I_L = 0.0001; K_M_M2 = 1e-06; k49 = 0.001; k53 = 0.00025; k54 = 0.00625; k55 = 0.0001
k56 = 0.1; Daylight_Duration = 16